Reaction: ATP + [Protein-PII] <-> Diphosphate + Adenylyl-[protein-PII] (SABIO-RK)
MetaNetX Reaction: MNXR130094

Escherichia coli: [protein-PII] uridylyltransferase (EC 2.7.7.59).
  - ATP + [Protein-PII] => Adenylyl-[protein-PII] + Diphosphate; recombinant; pH 7.5, 30 °C; concentration([Protein-PII]) 5e-06 M, concentration(unknown compound) 4e-09 M, kcat 1.075 s^-1, concentration(Mg2+) 0.025 M, Km(ATP) 0.00187 M, concentration(2-Oxoglutarate) 3.3e-05 M
Also curated for: Escherichia coli EC 2.7.7.59 [protein-PII] uridylyltransferase (PMID 9737855).